One subsystem of iWFL_1372, a genome-scale metabolic model of Escherichia coli W: 140 reactions and 77 genes.

1. 2',3'-cyclic-nucleotide phosphodiesterase (UMP) (periplasm), EC 3.1.4.16
   2',3'-Cyclic UMP + H2O → 3 UMP + H+  (periplasm)
   Genes: cpdB

2. 3'-nucleotidase (UMP) (periplasm), EC 3.1.3.6
   3 UMP + H2O → Phosphate + Uridine  (periplasm)
   Genes: cpdB

3. 2',3'-cyclic-nucleotide phosphodiesterase (CMP) (periplasm), EC 3.1.4.16
   2',3'-Cyclic CMP + H2O → 3 CMP + H+  (periplasm)
   Genes: cpdB

4. 3'-nucleotidase (CMP) (periplasm), EC 3.1.3.6
   3 CMP + H2O → Cytidine + Phosphate  (periplasm)
   Genes: cpdB

5. 2',3'-cyclic-nucleotide phosphodiesterase (AMP) (periplasm), EC 3.1.4.16
   2',3'-Cyclic AMP + H2O → 3 AMP + H+  (periplasm)
   Genes: cpdB

6. 3'-nucleotidase (AMP) (periplasm), EC 3.1.3.6
   3 AMP + H2O → Adenosine + Phosphate  (periplasm)
   Genes: cpdB

7. 2',3'-cyclic-nucleotide phosphodiesterase (GMP) (periplasm), EC 3.1.4.16
   2',3'-Cyclic GMP + H2O → Guanosine 3 phosphate + H+  (periplasm)
   Genes: cpdB

8. 3'-nucleotidase (GMP) (periplasm), EC 3.1.3.6
   Guanosine 3 phosphate + H2O → Guanosine + Phosphate  (periplasm)
   Genes: cpdB

9. ADPribose diphosphatase, EC 3.6.1.13
   ADPribose + H2O → AMP + 2 H+ + Alpha-D-Ribose 5-phosphate  (cytosol)
   Genes: nudE or nudF

10. Adenylate kinase, EC 2.7.4.3
   AMP + ATP ⇌ 2 ADP  (cytosol)
   Genes: adk

11. Adentylate kinase (GTP), EC 2.7.4.10, 2.7.4.4
   AMP + GTP ⇌ ADP + GDP  (cytosol)
   Genes: adk

12. Adenylate cyclase, EC 4.6.1.1
   ATP → CAMP + Diphosphate  (cytosol)
   Genes: cyaA

13. 3',5'-cyclic-nucleotide phosphodiesterase, EC 3.1.4.53, 3.1.4.17
   CAMP + H2O → AMP + H+  (cytosol)
   Genes: dos

14. AMP nucleosidase, EC 3.2.2.4
   AMP + H2O → Adenine + Alpha-D-Ribose 5-phosphate  (cytosol)
   Genes: amn

15. Adenine phosphoribosyltransferase, EC 2.4.2.8, 2.4.2.7
   Adenine + 5-Phospho-alpha-D-ribose 1-diphosphate → AMP + Diphosphate  (cytosol)
   Genes: apt

16. Adenine deaminase, EC 3.5.4.2
   Adenine + H2O + H+ → Hypoxanthine + Ammonium  (cytosol)
   Genes: ade

17. Hypoxanthine dehydrogenase, EC 1.17.1.4
   H2O + Hypoxanthine + Nicotinamide adenine dinucleotide → H+ + Nicotinamide adenine dinucleotide - reduced + Xanthine  (cytosol)
   Genes: xdhA and xdhB and xdhC

18. Xanthine dehydrogenase, EC 1.17.1.4
   H2O + Nicotinamide adenine dinucleotide + Xanthine → H+ + Nicotinamide adenine dinucleotide - reduced + Urate  (cytosol)
   Genes: xdhA and xdhB and xdhC

19. Xanthine phosphoribosyltransferase, EC 2.4.2.8, 2.4.2.22
   5-Phospho-alpha-D-ribose 1-diphosphate + Xanthine → Diphosphate + Xanthosine 5'-phosphate  (cytosol)
   Genes: gpt

20. 5'-nucleotidase (XMP), EC 3.1.3.5
   H2O + Xanthosine 5'-phosphate → Phosphate + Xanthosine  (cytosol)
   Genes: surE

21. Xanthosine hydrolase, EC 3.2.2.1
   H2O + Xanthosine → D-Ribose + Xanthine  (cytosol)
   Genes: rihC

22. Purine-nucleoside phosphorylase (Xanthosine), EC 2.4.2.1, 2.4.2.-
   Phosphate + Xanthosine ⇌ Alpha-D-Ribose 1-phosphate + Xanthine  (cytosol)
   Genes: xapA

23. Purine-nucleoside phosphorylase (Adenosine), EC 2.4.2.1
   Adenosine + Phosphate ⇌ Adenine + Alpha-D-Ribose 1-phosphate  (cytosol)
   Genes: deoD

24. Purine-nucleoside phosphorylase (Deoxyadenosine), EC 2.4.2.1
   Deoxyadenosine + Phosphate ⇌ 2-Deoxy-D-ribose 1-phosphate + Adenine  (cytosol)
   Genes: deoD

25. Deoxyuridine phosphorylase, EC 2.4.2.3, 2.4.2.1, 2.4.2.4, 2.4.2.2
   Deoxyuridine + Phosphate ⇌ 2-Deoxy-D-ribose 1-phosphate + Uracil  (cytosol)
   Genes: deoA or deoD

26. Purine-nucleoside phosphorylase (Deoxyguanosine), EC 2.4.2.1, 2.4.2.4
   Deoxyguanosine + Phosphate ⇌ 2-Deoxy-D-ribose 1-phosphate + Guanine  (cytosol)
   Genes: deoD

27. Purine-nucleoside phosphorylase (Deoxyinosine), EC 2.4.2.1, 2.4.2.4
   Deoxyinosine + Phosphate ⇌ 2-Deoxy-D-ribose 1-phosphate + Hypoxanthine  (cytosol)
   Genes: deoD

28. Thymidine phosphorylase, EC 2.4.2.4, 2.4.2.2
   Phosphate + Thymidine ⇌ 2-Deoxy-D-ribose 1-phosphate + Thymine  (cytosol)
   Genes: deoA

29. Hypoxanthine phosphoribosyltransferase (Hypoxanthine), EC 2.4.2.8
   Hypoxanthine + 5-Phospho-alpha-D-ribose 1-diphosphate → IMP + Diphosphate  (cytosol)
   Genes: gpt or hpt

30. 5'-nucleotidase (IMP), EC 3.1.3.5, 3.1.3.99
   H2O + IMP → Inosine + Phosphate  (cytosol)
   Genes: surE

31. Inosine hydrolase, EC 3.2.2.8, 3.2.2.2, 3.2.2.1
   H2O + Inosine → Hypoxanthine + D-Ribose  (cytosol)
   Genes: rihC

32. Purine-nucleoside phosphorylase (Inosine), EC 2.4.2.15, 2.4.2.1
   Inosine + Phosphate ⇌ Hypoxanthine + Alpha-D-Ribose 1-phosphate  (cytosol)
   Genes: deoD

33. Purine-nucleoside phosphorylase (Guanosine), EC 2.4.2.15, 2.4.2.1
   Guanosine + Phosphate ⇌ Guanine + Alpha-D-Ribose 1-phosphate  (cytosol)
   Genes: deoD

34. Guanine deaminase, EC 3.5.4.3
   Guanine + H2O + H+ → Ammonium + Xanthine  (cytosol)
   Genes: guaD

35. Guanine phosphoribosyltransferase, EC 2.4.2.8, 2.4.2.7, 2.4.2.22
   Guanine + 5-Phospho-alpha-D-ribose 1-diphosphate → GMP + Diphosphate  (cytosol)
   Genes: gpt or hpt

36. Guanylate kinase (GMP:ATP), EC 2.7.4.8
   ATP + GMP ⇌ ADP + GDP  (cytosol)
   Genes: gmk

37. 5'-nucleotidase (GMP), EC 3.1.3.5
   GMP + H2O → Guanosine + Phosphate  (cytosol)
   Genes: surE

38. Guanosine kinase, EC 2.7.1.73
   ATP + Guanosine → ADP + GMP + H+  (cytosol)
   Genes: gsk

39. Pyrimidine-nucleoside phosphorylase (uracil), EC 2.4.2.3, 2.4.2.2
   Phosphate + Uridine ⇌ Alpha-D-Ribose 1-phosphate + Uracil  (cytosol)
   Genes: udp

40. Dihydrouracil dehydrogenase (NAD), EC 1.3.1.1
   5,6-dihydrouracil + Nicotinamide adenine dinucleotide ⇌ H+ + Nicotinamide adenine dinucleotide - reduced + Uracil  (cytosol)
   Genes: yeiA and yeiT

41. Pyrimidine oxygenase
   H+ + Nicotinamide adenine dinucleotide - reduced + O2 + Uracil → Nicotinamide adenine dinucleotide + Ureidoacrylate peracid  (cytosol)
   Genes: rutA and rutF

42. Peroxyureidoacrylate hydrolase, EC 3.5.1.110
   H2O + Ureidoacrylate peracid → Carbamate + H+ + Peroxyaminoacrylate  (cytosol)
   Genes: rutB

43. Carbamate deaminase, EC 4.2.1.104, 3.5.1.110
   Carbamate + 2 H+ → CO2 + Ammonium  (cytosol)
   Genes: none (spontaneous)

44. Peroxyaminoacrylate reductase
   Nicotinamide adenine dinucleotide - reduced + Peroxyaminoacrylate → 3-Aminoacrylate + H2O + Nicotinamide adenine dinucleotide  (cytosol)
   Genes: rutC

45. 3-aminoacrylate hydrolase, EC 3.5.1.-
   3-Aminoacrylate + H2O + H+ → Malonate semialdehyde + Ammonium  (cytosol)
   Genes: rutD

46. Malonic semialdehyde reductase, EC 1.1.1.298, 1.1.1.-
   H+ + Malonate semialdehyde + Nicotinamide adenine dinucleotide phosphate - reduced → 3-Hydroxypropanoate + Nicotinamide adenine dinucleotide phosphate  (cytosol)
   Genes: rutE or ydfG

47. Uracil phosphoribosyltransferase, EC 2.4.2.9
   5-Phospho-alpha-D-ribose 1-diphosphate + Uracil → Diphosphate + UMP  (cytosol)
   Genes: upp

48. 5'-nucleotidase (UMP), EC 3.1.3.5
   H2O + UMP → Phosphate + Uridine  (cytosol)
   Genes: surE or yjjG

49. Uridine kinase (GTP:Uridine), EC 2.7.1.48
   GTP + Uridine → GDP + H+ + UMP  (cytosol)
   Genes: udk

50. UMP kinase, EC 2.7.4.4, 2.7.4.22, 2.7.4.14
   ATP + UMP ⇌ ADP + UDP  (cytosol)
   Genes: cmk or pyrH

51. Insosine kinase, EC 2.7.1.73
   ATP + Inosine → ADP + H+ + IMP  (cytosol)
   Genes: gsk

52. Ap4A synthetase, EC 2.7.7
   2 ATP + H+ → P1,P4-Bis(5'-adenosyl) tetraphosphate + Diphosphate  (cytosol)
   Genes: lysU

53. Ap4A hydrolase, EC 3.6.1.41
   P1,P4-Bis(5'-adenosyl) tetraphosphate + H2O → 2 ADP + 2 H+  (cytosol)
   Genes: apaH

54. Ap5A hydrolase, EC 3.6.1.61
   P1,P5-Bis(5'-adenosyl) pentaphosphate + H2O → ADP + ATP + 2 H+  (cytosol)
   Genes: apaH

55. ATP amine hydrolysis (spontaneous), EC 3.5.4.17, 3.5.4.18
   ATP + H2O + H+ → ITP + Ammonium  (cytosol)
   Genes: none (spontaneous)

56. Adentylate kinase (ITP)
   AMP + ITP ⇌ ADP + IDP  (cytosol)
   Genes: adk

57. Nucleoside-triphosphatase (ITP), EC 3.6.1.5
   H2O + ITP → H+ + IDP + Phosphate  (cytosol)
   Genes: rsgA or yjjX

58. Nucleoside triphosphate pyrophosphorylase (itp), EC 3.6.1.8, 3.6.1.-, 3.6.1.9
   H2O + ITP → H+ + IMP + Diphosphate  (cytosol)
   Genes: rdgB

59. CMP nucleosidase, EC 3.2.2.10
   CMP + H2O → Cytosine + Alpha-D-Ribose 5-phosphate  (cytosol)

60. Cytosine deaminase, EC 3.5.4.1
   Cytosine + H2O + H+ → Ammonium + Uracil  (cytosol)
   Genes: codA

61. Cytidylate kinase (CMP), EC 2.7.4.25, 2.7.4.14
   ATP + CMP ⇌ ADP + CDP  (cytosol)
   Genes: cmk

62. Nucleoside-diphosphate kinase (ATP:CDP), EC 2.7.4.6
   ATP + CDP ⇌ ADP + CTP  (cytosol)
   Genes: ndk or adk

63. Nucleoside-triphosphatase (CTP), EC 3.6.1.5, 3.6.1.15
   CTP + H2O → CDP + H+ + Phosphate  (cytosol)
   Genes: rsgA

64. Ribonucleoside-diphosphate reductase (CDP), EC 1.17.4.1
   CDP + Reduced thioredoxin → DCDP + H2O + Oxidized thioredoxin  (cytosol)
   Genes: ((nrdA and nrdB) and trxA) or ((nrdA and nrdB) and trxC)

65. Cytidylate kinase (dCMP), EC 2.7.4.13, 2.7.4.14, 2.7.4.25
   ATP + DCMP ⇌ ADP + DCDP  (cytosol)
   Genes: cmk

66. Nucleoside-diphosphate kinase (ATP:dCDP), EC 2.7.4.6
   ATP + DCDP ⇌ ADP + DCTP  (cytosol)
   Genes: adk or ndk

67. DCTP deaminase, EC 3.5.4.13
   DCTP + H2O + H+ → DUTP + Ammonium  (cytosol)
   Genes: dcd

68. DUTP diphosphatase, EC 3.6.1.-, 3.6.1.23, 3.6.1.9
   DUTP + H2O → DUMP + H+ + Diphosphate  (cytosol)
   Genes: dut or nudI

69. 5'-nucleotidase (dUMP), EC 3.1.3.5, 3.1.3.89
   DUMP + H2O → Deoxyuridine + Phosphate  (cytosol)
   Genes: yfbR or surE or yjjG

70. Deoxyuridine kinase (ATP:Deoxyuridine), EC 2.7.1.145, 2.7.1.21
   ATP + Deoxyuridine → ADP + DUMP + H+  (cytosol)
   Genes: tdk

71. Thymidylate synthase, EC 2.1.1.45
   DUMP + 5,10-Methylenetetrahydrofolate → 7,8-Dihydrofolate + DTMP  (cytosol)
   Genes: thyA

72. DTMP kinase, EC 2.7.4.13, 2.7.4.12, 2.7.4.9
   ATP + DTMP ⇌ ADP + DTDP  (cytosol)
   Genes: tmk

73. Nucleoside-diphosphate kinase (ATP:dTDP), EC 2.7.4.6
   ATP + DTDP ⇌ ADP + DTTP  (cytosol)
   Genes: adk or ndk

74. Nucleoside triphosphate pyrophosphorylase (dttp), EC 3.6.1.19, 3.6.1.9
   DTTP + H2O → DTMP + H+ + Diphosphate  (cytosol)
   Genes: mazG or nudI

75. 5'-nucleotidase (dTMP), EC 3.1.3.35, 3.1.3.89, 3.1.3.5
   DTMP + H2O → Phosphate + Thymidine  (cytosol)
   Genes: yfbR or surE or yjjG

76. Thymidine kinase (ATP:thymidine), EC 2.7.1.145, 2.7.1.21
   ATP + Thymidine → ADP + DTMP + H+  (cytosol)
   Genes: tdk

77. Uridylate kinase (dUMP), EC 2.7.4.13, 2.7.4.4, 2.7.4.9
   ATP + DUMP ⇌ ADP + DUDP  (cytosol)
   Genes: pyrH

78. Nucleoside-diphosphate kinase (ATP:dUDP), EC 2.7.4.6
   ATP + DUDP ⇌ ADP + DUTP  (cytosol)
   Genes: ndk or adk

79. Nucleoside triphosphate pyrophosphorylase (dctp), EC 3.6.1.9, 3.6.1.12, 3.6.1.65
   DCTP + H2O → DCMP + H+ + Diphosphate  (cytosol)
   Genes: mazG or nudI or nudG

80. 5'-nucleotidase (dCMP), EC 3.1.3.5, 3.1.3.89
   DCMP + H2O → Deoxycytidine + Phosphate  (cytosol)
   Genes: surE or yfbR

81. Deoxycytidine deaminase, EC 3.5.4.5
   Deoxycytidine + H2O + H+ → Deoxyuridine + Ammonium  (cytosol)
   Genes: cdd

82. Ribonucleoside-diphosphate reductase (CDP) (glutaredoxin)
   CDP + Glutaredoxin (reduced) → DCDP + Glutaredoxin (oxidized) + H2O  (cytosol)
   Genes: (grxA and (nrdE and nrdF)) or (grxC and (nrdE and nrdF)) or (grxD and (nrdE and nrdF)) or (grxB and (nrdE and nrdF))

83. Nucleoside triphosphate pyrophosphorylase (ctp), EC 3.6.1.8, 3.6.1.9, 3.6.1.65
   CTP + H2O → CMP + H+ + Diphosphate  (cytosol)
   Genes: nudG or mazG

84. Ribonucleoside-triphosphate reductase (CTP) (flavodoxin)
   CTP + 2 Flavodoxin reduced + 2 H+ → DCTP + 2 Flavodoxin semi oxidized + H2O  (cytosol)
   Genes: (fldA and fpr and nrdD and nrdG) or (fldB and fpr and nrdD and nrdG) or (fldA and nrdD) or (fldB and nrdD)

85. GTP amine hydrolysis (spontaneous)
   GTP + H2O + H+ → Ammonium + XTP  (cytosol)
   Genes: none (spontaneous)

86. Nucleoside-triphosphatase (XTP), EC 3.6.1
   H2O + XTP → H+ + Phosphate + XDP  (cytosol)
   Genes: yjjX

87. Nucleoside triphosphate pyrophosphorylase (xtp), EC 3.6.1.66, 3.6.1.-
   H2O + XTP → H+ + Diphosphate + Xanthosine 5'-phosphate  (cytosol)
   Genes: rdgB

88. Guanylate cyclase, EC 4.6.1.2, 4.6.1.1
   GTP → 3',5'-Cyclic GMP + Diphosphate  (cytosol)

89. 3',5'-cyclic-nucleotide phosphodiesterase, EC 3.1.4.35, 3.1.4.17
   3',5'-Cyclic GMP + H2O → GMP + H+  (cytosol)
   Genes: dos

90. Gp4G hydrolase
   P1,P4-Bis(5'-guanosyl) tetraphosphate + H2O → 2 GDP + 2 H+  (cytosol)
   Genes: apaH

91. Nucleoside-diphosphate kinase (ATP:GDP), EC 2.7.4.6
   ATP + GDP ⇌ ADP + GTP  (cytosol)
   Genes: adk or ndk

92. Nucleoside-diphosphate kinase (ATP:UDP), EC 2.7.4.6
   ATP + UDP ⇌ ADP + UTP  (cytosol)
   Genes: adk or ndk

93. Nucleoside triphosphate pyrophosphorylase (utp), EC 3.6.1.8, 3.6.1.9
   H2O + UTP → H+ + Diphosphate + UMP  (cytosol)
   Genes: mazG

94. Ribonucleoside-triphosphate reductase (UTP) (flavodoxin)
   2 Flavodoxin reduced + 2 H+ + UTP → DUTP + 2 Flavodoxin semi oxidized + H2O  (cytosol)
   Genes: (fldA and fpr and nrdD and nrdG) or (fldB and fpr and nrdD and nrdG) or (fldA and nrdD) or (fldB and nrdD)

95. 5'-nucleotidase (CMP), EC 3.1.3.5, 3.1.3.91
   CMP + H2O → Cytidine + Phosphate  (periplasm)
   Genes: ushA or aphA

96. 5'-nucleotidase (dTMP), EC 3.1.3.35, 3.1.3.89, 3.1.3.5
   DTMP + H2O → Phosphate + Thymidine  (periplasm)
   Genes: ushA or aphA

97. 5'-nucleotidase (dAMP), EC 3.1.3.5, 3.1.3.89
   DAMP + H2O → Deoxyadenosine + Phosphate  (periplasm)
   Genes: ushA or aphA

98. 5'-nucleotidase (AMP), EC 3.1.3.5
   AMP + H2O → Adenosine + Phosphate  (cytosol)
   Genes: surE

99. Adenosine deaminase, EC 3.5.4.4
   Adenosine + H2O + H+ → Inosine + Ammonium  (cytosol)
   Genes: add

100. Adenosine kinase, EC 2.7.1.74, 2.7.1.20
   Adenosine + ATP → ADP + AMP + H+  (cytosol)
   Genes: adk

101. 5'-nucleotidase (AMP), EC 3.1.3.5
   AMP + H2O → Adenosine + Phosphate  (periplasm)
   Genes: ushA or aphA

102. 5'-nucleotidase (dGMP), EC 3.1.3.5, 3.1.3.89
   DGMP + H2O → Deoxyguanosine + Phosphate  (periplasm)
   Genes: ushA or aphA

103. 5'-nucleotidase (GMP), EC 3.1.3.5
   GMP + H2O → Guanosine + Phosphate  (periplasm)
   Genes: ushA or aphA

104. Nucleoside-triphosphatase (GTP), EC 3.6.1.5, 3.6.5.5, 3.6.1.15, 3.6.5.3, 3.6.5.1, 3.6.5.2, 3.6.5.6, 3.6.5.4
   GTP + H2O → GDP + H+ + Phosphate  (cytosol)
   Genes: rsgA

105. Nucleoside-triphosphatase (GTP) (periplasm), EC 3.6.1.5, 3.6.5.5, 3.6.1.15, 3.6.5.3, 3.6.5.1, 3.6.5.2, 3.6.5.6, 3.6.5.4
   GTP + H2O → GDP + H+ + Phosphate  (periplasm)
   Genes: appA

106. Nicotinate-nucleotide adenylyltransferase, EC 2.7.7.18, 2.7.7.1
   ATP + H+ + Nicotinate D-ribonucleotide ⇌ Deamino-NAD+ + Diphosphate  (cytosol)
   Genes: nadD

107. Nucleoside triphosphate pyrophosphorylase (gtp), EC 3.6.1.8, 3.6.1.-, 3.6.1.9
   GTP + H2O → GMP + H+ + Diphosphate  (cytosol)
   Genes: mutT or mazG

108. Nucleoside triphosphate pyrophosphorylase (atp), EC 3.6.1.8, 3.6.1.9
   ATP + H2O → AMP + H+ + Diphosphate  (cytosol)
   Genes: mazG

109. Nucleoside triphosphate tripolyhydrolase
   GTP + H2O → Guanosine + Inorganic triphosphate  (cytosol)
   Genes: dgt

110. 5'-nucleotidase (XMP), EC 3.1.3.5
   H2O + Xanthosine 5'-phosphate → Phosphate + Xanthosine  (periplasm)
   Genes: ushA or aphA

111. 5'-nucleotidase (IMP), EC 3.1.3.5, 3.1.3.99
   H2O + IMP → Inosine + Phosphate  (periplasm)
   Genes: ushA or aphA

112. 5'-nucleotidase (dIMP) (periplasm)
   DIMP C10H12N4O7P + H2O → Deoxyinosine + Phosphate  (periplasm)
   Genes: ushA or aphA

113. 5'-nucleotidase (dUMP), EC 3.1.3.5, 3.1.3.89
   DUMP + H2O → Deoxyuridine + Phosphate  (periplasm)
   Genes: ushA or aphA

114. 5'-nucleotidase (UMP), EC 3.1.3.5
   H2O + UMP → Phosphate + Uridine  (periplasm)
   Genes: ushA or aphA

115. 5'-nucleotidase (dCMP), EC 3.1.3.5, 3.1.3.89
   DCMP + H2O → Deoxycytidine + Phosphate  (periplasm)
   Genes: ushA or aphA

116. 5'-nucleotidase (CMP), EC 3.1.3.5, 3.1.3.91
   CMP + H2O → Cytidine + Phosphate  (cytosol)
   Genes: surE

117. Cytidine deaminase, EC 3.5.4.5
   Cytidine + H2O + H+ → Ammonium + Uridine  (cytosol)
   Genes: cdd

118. Cytidine kinase (GTP), EC 2.7.1.48, 2.7.1.213
   Cytidine + GTP → CMP + GDP + H+  (cytosol)
   Genes: udk

119. Ribonucleoside-diphosphate reductase (ADP), EC 1.17.4.1
   ADP + Reduced thioredoxin → DADP + H2O + Oxidized thioredoxin  (cytosol)
   Genes: ((nrdA and nrdB) and trxC) or ((nrdA and nrdB) and trxA)

120. Deoxyadenylate kinase, EC 2.7.4.11, 2.7.4.13, 2.7.4.3
   ATP + DAMP ⇌ ADP + DADP  (cytosol)
   Genes: adk

121. Nucleoside-diphosphate kinase (ATP:dADP), EC 2.7.4.6
   ATP + DADP ⇌ ADP + DATP  (cytosol)
   Genes: adk or ndk

122. DATP amine hydrolysis (spontaneous)
   DATP + H2O + H+ → DITP(4-) + Ammonium  (cytosol)
   Genes: none (spontaneous)

123. Nucleoside-triphosphatase (dITP)
   DITP(4-) + H2O → DIDP; 2'-deoxyinosine-5'-diphosphate(3-) + H+ + Phosphate  (cytosol)
   Genes: yjjX

124. Nucleoside triphosphate pyrophosphorylase (ditp), EC 3.6.1.66, 3.6.1.-
   DITP(4-) + H2O → DIMP C10H12N4O7P + H+ + Diphosphate  (cytosol)
   Genes: rdgB

125. 5'-nucleotidase (dIMP)
   DIMP C10H12N4O7P + H2O → Deoxyinosine + Phosphate  (cytosol)
   Genes: yfbR or surE

126. Nucleoside triphosphate pyrophosphorylase (datp), EC 3.6.1.19, 3.6.1.9
   DATP + H2O → DAMP + H+ + Diphosphate  (cytosol)
   Genes: mazG or nudB

127. 5'-nucleotidase (dAMP), EC 3.1.3.5, 3.1.3.89
   DAMP + H2O → Deoxyadenosine + Phosphate  (cytosol)
   Genes: yfbR or surE

128. Deoxyadenosine deaminase, EC 3.5.4.4
   Deoxyadenosine + H2O + H+ → Deoxyinosine + Ammonium  (cytosol)
   Genes: add

129. Ribonucleoside-diphosphate reductase (ADP) (glutaredoxin)
   ADP + Glutaredoxin (reduced) → DADP + Glutaredoxin (oxidized) + H2O  (cytosol)
   Genes: (grxB and (nrdE and nrdF)) or (grxC and (nrdE and nrdF)) or (grxD and (nrdE and nrdF)) or (grxA and (nrdE and nrdF))

130. Ribonucleoside-diphosphate reductase (GDP), EC 1.17.4.1
   GDP + Reduced thioredoxin → DGDP + H2O + Oxidized thioredoxin  (cytosol)
   Genes: ((nrdA and nrdB) and trxA) or ((nrdA and nrdB) and trxC)

131. Deoxyguanylate kinase (dGMP:ATP), EC 2.7.4.13, 2.7.4.12, 2.7.4.8
   ATP + DGMP ⇌ ADP + DGDP  (cytosol)
   Genes: gmk

132. Nucleoside-diphosphate kinase (ATP:dGDP), EC 2.7.4.6
   ATP + DGDP ⇌ ADP + DGTP  (cytosol)
   Genes: adk or ndk

133. Nucleoside triphosphate pyrophosphorylase (dgtp), EC 3.6.1.-, 3.6.1.19, 3.6.1.9
   DGTP + H2O → DGMP + H+ + Diphosphate  (cytosol)
   Genes: mutT or mazG

134. 5'-nucleotidase (dGMP), EC 3.1.3.5, 3.1.3.89
   DGMP + H2O → Deoxyguanosine + Phosphate  (cytosol)
   Genes: yfbR or surE

135. Nucleoside triphosphate tripolyhydrolase, EC 3.1.5.1
   DGTP + H2O → Deoxyguanosine + Inorganic triphosphate  (cytosol)
   Genes: dgt

136. Ribonucleoside-diphosphate reductase (GDP) (glutaredoxin)
   GDP + Glutaredoxin (reduced) → DGDP + Glutaredoxin (oxidized) + H2O  (cytosol)
   Genes: (grxA and (nrdE and nrdF)) or (grxC and (nrdE and nrdF)) or (grxB and (nrdE and nrdF)) or (grxD and (nrdE and nrdF))

137. Ribonucleoside-diphosphate reductase (UDP), EC 1.17.4.1
   Reduced thioredoxin + UDP → DUDP + H2O + Oxidized thioredoxin  (cytosol)
   Genes: ((nrdA and nrdB) and trxA) or ((nrdA and nrdB) and trxC)

138. Ribonucleoside-diphosphate reductase (UDP) (glutaredoxin)
   Glutaredoxin (reduced) + UDP → DUDP + Glutaredoxin (oxidized) + H2O  (cytosol)
   Genes: (grxA and (nrdE and nrdF)) or (grxB and (nrdE and nrdF)) or (grxC and (nrdE and nrdF)) or (grxD and (nrdE and nrdF))

139. Ribonucleoside-triphosphate reductase (ATP) (flavodoxin)
   ATP + 2 Flavodoxin reduced + 2 H+ → DATP + 2 Flavodoxin semi oxidized + H2O  (cytosol)
   Genes: (fldA and fpr and nrdD and nrdG) or (fldB and fpr and nrdD and nrdG) or (fldA and nrdD) or (fldB and nrdD)

140. Ribonucleoside-triphosphate reductase (GTP) (flavodoxin)
   2 Flavodoxin reduced + GTP + 2 H+ → DGTP + 2 Flavodoxin semi oxidized + H2O  (cytosol)
   Genes: (fldA and fpr and nrdD and nrdG) or (fldB and fpr and nrdD and nrdG) or (fldA and nrdD) or (fldB and nrdD)

Genes: cpdB, rutD, nudE, nudF, apt, add, ade, adk, cyaA, amn, apaH, lysU, cdd, udk, cmk, codA, dcd, gmk, tmk, yeiA, yeiT, tdk, deoA, deoD, dut, nudI, gsk, guaD, gpt, hpt, rihC, xdhA, xdhB, xdhC, rutE, ydfG, ndk, ushA, aphA, yfbR, surE, yjjG, rsgA, yjjX, appA, mutT, mazG, rdgB, nadD, nudG, nudB, dgt, dos, rutC, nrdA, nrdB, trxC, trxA, grxB, nrdE, nrdF, grxC, grxD, grxA, fldA, fpr, nrdD, nrdG, fldB, udp, rutA, rutF, thyA, pyrH, upp, rutB, xapA

Subsystem: Nucleotide Salvage Pathway